Solute carrier family 19 (Folate transporter), member 1 (gene SLC19A1, UniProt Q17QC9, BMDBP01956)

Organism: Bos taurus
Type: enzyme
General function: Involved in folic acid binding

Associated metabolites
Folic acid